MNXR113096: threo-3-hydroxy-D-aspartate ammonia-lyase (oxaloacetate-forming)

Reaction: (3R)-3-hydroxy-D-aspartate (MNXM2574) = oxaloacetate (MNXM46) + NH4(+) (MNXM729302)
Mass and charge balanced.
EC numbers: 4.3.1.27 (threo-3-hydroxy-D-aspartate ammonia-lyase)

The same reaction in each source database:
- KEGG R09683 (threo-3-hydroxy-D-aspartate ammonia-lyase (oxaloacetate-forming)): threo-3-Hydroxy-D-aspartate <=> Oxaloacetate + Ammonia
- MetaCyc RXN-11767: (3R)-3-hydroxy-D-aspartate = oxaloacetate + ammonium
- Rhea 27942: (3R)-3-hydroxy-D-aspartate = oxaloacetate + NH4(+)
- SABIO-RK 14089: D-threo-3-Hydroxyaspartate = NH3 + Oxaloacetate
- ModelSEED rxn16527 (threo-3-hydroxy-D-aspartate ammonia-lyase (oxaloacetate-forming); D-threo-3-hydroxyaspartate dehydratase; R09683; threo-3-hydroxy-D-aspartate ammonia-lyase): threo-3-Hydroxy-D-aspartate = NH3 + Oxaloacetate
- ModelSEED rxn43327: threo-3-Hydroxy-D-aspartate = Oxaloacetate + NH4+
